# Sporidesmin
KEGG compound C10618

Properties
  Formula: C18H20ClN3O6S2
  Exact mass: 473.0482
  Mol weight: 473.95

Cross-references
  CAS: 1456-55-9
  PubChem: 12801
  ChEBI: 9243
  KNApSAcK: C00002363
  NIKKAJI: J525.992D
